Pathway: leukotriene B4 biosynthesis
Organism: Chinchilla lanigera (Long-tailed chinchilla) (Chinchilla villidera)

Class: Lipid metabolism

Member: Leukotriene A-4 hydrolase, gene LTA4H, UniProt Q6S9C8, EC 3.3.2.6
  leukotriene A4 + H2O = leukotriene B4 [RHEA:22324]
  leukotriene A5 + H2O => leukotriene B5 [RHEA:85599]
  Cofactors: Zn(2+)
  Regulation: Inhibited by bestatin. Subject to suicide inhibition by leukotriene A4 (By similarity).
  Location: Cytoplasm
  Function: Epoxide hydrolase that catalyzes the final step in the biosynthesis of the pro-inflammatory mediator leukotriene B4, as well as other lipid epoxides. Also has aminopeptidase activity (By similarity).
